# Ankylosing spondylitis
KEGG disease H01674
Also called: Bechterew disease
Category: Musculoskeletal disease

Ankylosing spondylitis (AS), formerly also known as Bechterew's disease, is a rheumatic disease of the axial skeleton that mainly affects the spine and the sacroiliac joint in the pelvis. AS is one of a group of inflammatory diseases, called spondyloarthritides, which share features. This disease is characterized by erosion, sclerosis, and ossification, which may result in complete fusion and rigidity of the spine. Regarding extra-articular manifestations, the most frequent is anterior uveitis. The major functional losses occur during the first 10 years of disease. It usually begins in the second or third decade of life, preferentially in HLA-B27-positive Caucasian males. Its etiology and pathogenesis are not completely understood, but the most prevalent hypothesis involves immune mediation as its major mechanism, including several cytokines. To date, more than 40 genetic variants have been identified that influence the risk of developing AS, including HLA alleles such as HLA-B27.

[Genes]
  HLA-B (major histocompatibility complex, class I, B)

[Pathways]
  Antigen processing and presentation (hsa04612)

[Drugs]
  Triamcinolone acetonide
  Dexamethasone
  Dexamethasone sodium phosphate
  Hydrocortisone
  Hydrocortisone sodium succinate
  Prednisolone
  Prednisolone sodium phosphate
  Prednisone
  Indomethacin
  Methylprednisolone
  Methylprednisolone sodium succinate
  Methylprednisolone acetate
  Naproxen
  Naproxen sodium
  Corticotropin
  Cortisone acetate
  Celecoxib
  Etanercept
  Infliximab
  Adalimumab
  Certolizumab pegol
  Golimumab
  Secukinumab
  Tofacitinib citrate
  Upadacitinib hydrate
  Naproxen and esomeprazole magnesium
  Meclofenamate sodium

[Classification]
  Human diseases in ICD-11 classification > 15 Diseases of the musculoskeletal system or connective tissue > Conditions associated with the spine > Inflammation of spine > FA92  Inflammatory spondyloarthritis

[Comment]
  See also H00630 Rheumatoid arthritis and H01656 Psoriasis.

[Cross-references]
  ICD-11: FA92
  ICD-10: M45
  MeSH: D013167
  OMIM: 106300

[References]
  Gouveia EB et al. Ankylosing spondylitis and uveitis: overview. Rev Bras Reumatol 52:742-56 (2012) doi:10.1590/S0482-50042012000500009
  Koenders MI and van den Berg WB. Secukinumab for rheumatology: development and its potential place in therapy. Drug Des Devel Ther 10:2069-80 (2016) PMID:27445458 [drug]
  Brown MA et al. Genetics of ankylosing spondylitis--insights into pathogenesis. Nat Rev Rheumatol 12:81-91 (2016) doi:10.1038/nrrheum.2015.133
